# Kasugamycin
KEGG compound C17968

Properties
  Formula: C14H25N3O9
  Exact mass: 379.1591
  Mol weight: 379.36

Classification
  Pesticides > Pesticides > Fungicides > Antibiotic fungicides

Cross-references
  CAS: 6980-18-3
  PubChem: 96024188
  KNApSAcK: C00018722
  PDB-CCD: KSG[PDBj]
  NIKKAJI: J9.297E
